Paper: PMC4162872
Pathway figure: Proposed biosynthetic pathway of sirodesmin PL
